Regulon: PhrR regulon
Species: Pseudomonas entomophila L48
Database: RegPrecise 3
Biological process: Light-dependent DNA repair
Effector: Blue light; Adenosylcobalamin
Regulator family: MerR
Regulator locus tag: PSEEN0882
Regulog: PhrR - Pseudomonadaceae
Regulator type: Transcription factor
Regulation mode: repressor
Size: 17 genes in 5 operons
Method: comparative genomics reconstruction; positions are relative to the first gene's start codon

Regulated operons:
Operon COG3380
  Site: TATACAAACATTGTGCATTGTACA at -74 (score 5.9)
  COG3380 (PSEEN0884): Predicted NAD/FAD-dependent oxidoreductase
Operon COG1090-hemH
  Site: TGTACAATGCACAATGTTTGTATA at -137 (score 5.5)
  COG1090 (PSEEN0885): Predicted nucleoside-diphosphate sugar epimerase
  hemH (PSEEN0886): Ferrochelatase, protoheme ferro-lyase (EC 4.99.1.1)
Operon PSEEN2737-PF12915-phrB-PSEEN2740
  Site: TGTACAAGAACCTAGTCTTGTACA at -49 (score 6.3)
  PSEEN2737: FIG026291: Hypothetical periplasmic protein
  PF12915 (PSEEN2738): Protein of unknown function (DUF3833)
  phrB (PSEEN2739): DNA photolyase PhrB
  PSEEN2740: hypothetical protein
Operon COG3272-phrR-phr-PF00106
  Sites: TATACAGAAAGTAACACTTGTATA at -93 (score 5.6); TGTACAAACCAAGCCTTCTGTACA at -43 (score 5)
  COG3272 (PSEEN0883): COG1683: Uncharacterized conserved protein / COG3272: Hypothetical protein YbgA
  phrR (PSEEN0882): Transcriptional regulator, MerR family, associated with photolyase
  phr (PSEEN0881): Deoxyribodipyrimidine photolyase (EC 4.1.99.3)
  PF00106 (PSEEN0880): Oxidoreductase, short-chain dehydrogenase/reductase family (EC 1.1.1.-)
Operon PF07366-PF00106-PF01593-PF07103-PF02353-PF11086
  Sites: TGTACAAGACTATTGACCTGTACA at -94 (score 6.1); TGTACAAAATCACCTCGCTGTACA at -43 (score 4.6)
  PF07366 (PSEEN2706): Protein of unknown function DUF1486
  PF00106 (PSEEN2705): Oxidoreductase, short-chain dehydrogenase/reductase family (EC 1.1.1.-)
  PF01593 (PSEEN2704): Flavin containing amine oxidoreductase
  PF07103 (PSEEN2703): Protein of unknown function DUF1365
  PF02353 (PSEEN2702): S-adenosyl-L-methionine dependent methyltransferase, similar to cyclopropane-fatty-acyl-phospholipid synthase
  PF11086 (PSEEN2701): Protein of unknown function DUF2878
